SNORD119 (Homo sapiens): relations recorded in Comparative Toxicogenomics Database

SNORD119 is affected by benzo[a]pyrene [PMID 27901495]; bisphenol A [PMID 31601247].